Organism: Micrococcus luteus (strain ATCC 4698 / DSM 20030 / JCM 1464 / CCM 169 / CCUG 5858 / IAM 1056 / NBRC 3333 / NCIMB 9278 / NCTC 2665 / VKM Ac-2230) (Micrococcus lysodeikticus)

Member: Pup--protein ligase, gene pafA (Mlut_11920), UniProt C5CBV0, EC 6.3.1.19
  ATP + [prokaryotic ubiquitin-like protein]-L-glutamate + [protein]-L-lysine = ADP + phosphate + N(6)-([prokaryotic ubiquitin-like protein]-gamma-L-glutamyl)-[protein]-L-lysine.
  Evidence for the pathway: by sequence model

Pathway: protein pupylation (protein modification) in Micrococcus luteus (strain ATCC 4698 / DSM 20030 / JCM 1464 / CCM 169 / CCUG 5858 / IAM 1056 / NBRC 3333 / NCIMB 9278 / NCTC 2665 / VKM Ac-2230) (Micrococcus lysodeikticus).
